1,4-bis(2-(3,5-dichloropyridyloxy))benzene
Danio rerio, Comparative Toxicogenomics Database, MeSH C028474

1,4-bis(2-(3,5-dichloropyridyloxy))benzene results in increased expression of mRNA:
- cyp2aa2 (PMID 23726801)
